CPA2 (Homo sapiens): relations recorded in Recon X
Pathway Commons derived these pairs by rule from the database's reactions. Any PMIDs belong to those reactions, and may not test the pair.

CPA2 catalyses a step that follows the step catalysed by ABCA1 [PMID 200, 1309362, 1800960, 10574970, 14770309, 14770310 and 1 more]; CPA1 [PMID 1309362, 1800960]; CPA6 [PMID 1309362, 1800960]; SLC3A1 [PMID 1309362, 1800960, 10958334, 11546643, 18195088, 19184091]; SLC3A2 [PMID 200, 1309362, 1800960, 10574970, 12634921, 14770309 and 3 more]; SLC43A1 [PMID 1309362, 1800960, 12930836, 14624363, 15659399]; SLC43A2 [PMID 1309362, 1800960, 12930836, 14624363, 15659399]; SLC7A5 [PMID 1309362, 1800960, 12634921, 14770309, 14770310, 19035290]; SLC7A6 [PMID 1309362, 1800960, 14770309, 14770310]; SLC7A8 [PMID 200, 1309362, 1800960, 10574970, 14770309, 14770310 and 1 more]; SLC7A9 [PMID 1309362, 1800960, 10958334, 11546643, 18195088, 19184091]; TPSAB1 [PMID 1309362, 1800960]; TPSB2 [PMID 1309362, 1800960]; TPSD1 [PMID 1309362, 1800960].
CPA2 catalyses a step that precedes the step catalysed by ABCA1 [PMID 200, 1309362, 1800960, 10574970, 14770309, 14770310 and 1 more]; CPA1 [PMID 1309362, 1800960]; CPA6 [PMID 1309362, 1800960]; SLC38A1 [PMID 1309362, 1348489, 1376926, 1800960, 7534987, 8954799 and 9 more]; SLC38A4 [PMID 1309362, 1348489, 1376926, 1800960, 7534987, 8954799 and 9 more]; SLC3A2 [PMID 200, 1309362, 1348489, 1376926, 1800960, 7534987 and 14 more]; SLC43A1 [PMID 1309362, 1800960, 12930836, 14624363, 15659399]; SLC43A2 [PMID 1309362, 1800960, 12930836, 14624363, 15659399]; SLC6A14 [PMID 1309362, 1348489, 1376926, 1800960, 7534987, 8954799 and 10 more]; SLC7A1 [PMID 1309362, 1348489, 1376926, 1800960, 7534987, 8954799 and 9 more]; SLC7A2 [PMID 1309362, 1348489, 1376926, 1800960, 7534987, 8954799 and 9 more]; SLC7A3 [PMID 1309362, 1348489, 1376926, 1800960, 7534987, 8954799 and 9 more]; SLC7A5 [PMID 1309362, 1800960, 14770309, 14770310]; SLC7A6 [PMID 1309362, 1800960, 11546643, 14770309, 14770310, 18195088]; SLC7A7 [PMID 1309362, 1800960, 11546643, 18195088]; SLC7A8 [PMID 200, 1309362, 1800960, 10574970, 14770309, 14770310 and 1 more]; TPSAB1 [PMID 1309362, 1800960]; TPSB2 [PMID 1309362, 1800960]; TPSD1 [PMID 1309362, 1800960].
CPA2 controls consumption of L-leucine [PMID 1309362, 1800960]; Neuromedin N [PMID 1309362]; Neuromedin N (1-4) [PMID 1309362]; kinetensin (1-8) [PMID 1800960].
CPA2 controls production of L-leucine [PMID 1309362, 1800960]; Neuromedin N [PMID 1309362]; Neuromedin N (1-4) [PMID 1309362]; kinetensin (1-8) [PMID 1800960].